One subsystem of Published model iJS747, a genome-scale metabolic model of Geobacter sulfurreducens PCA: 1 reaction and 1 gene.
The model file names no subsystems; reactions are grouped by the subsystem or pathway that their identifiers have in BiGG, VMH, KEGG or MetaCyc, so a group may be only a fragment of its pathway.

reaction | equation | compartment | EC | gene rule | PMID
glycerate dehydrogenase | h + hpyr + nadh <=> glyc-R + nad | cytoplasm | - | GSU1672 | -

Subsystem: Glycine, serine, alanine, and threonine metabolism